Complex: Interleukin-27
Organism: Homo sapiens
Source: CORUM
Cell line: HEK293T cells
Purification: coimmunoprecipitation
Reference: PMID 12121660
IL-27 is an early product of activated antigen-presenting cells and drives rapid clonal expansion of naive but not memory CD4(+) T cells. (PMID: 12121660)
Synonyms: IL-27; IL-27 cytokine; IL27-EBI3 complex
Functions: immune response; cytokine-mediated signaling pathway; helper T cell enhancement of adaptive immune response; T cell activation; receptor ligand activity; interleukin-27-mediated signaling pathway

Subunits (2):
- EBI3 (Epstein-Barr virus induced 3): Interleukin-27 subunit beta
- IL27 (interleukin 27): Interleukin-27 subunit alpha
